OTOA: pathway-derived functional interactions
Reactome functional interaction network. Organism: Homo sapiens.

- OTOA is acted on by [catalysis] GPLD1.